Pathway: chorismate biosynthesis
Organism: Nitratidesulfovibrio vulgaris (strain DP4) (Desulfovibrio vulgaris)

Class: Metabolic intermediate biosynthesis

Sub-pathway: chorismate from D-erythrose 4-phosphate and phosphoenolpyruvate
Step 7 of 7: Chorismate synthase, gene aroC (Dvul_2090), UniProt A1VF90, EC 4.2.3.5
  5-O-(1-carboxyvinyl)-3-phosphoshikimate = chorismate + phosphate [RHEA:21020]
  Cofactors: FMNH2
  Evidence for the pathway: by sequence model
